# leucine-rich repeat and fibronectin type-III domain-containing protein 1
KEGG ortholog K16354
Symbol: LRFN1, SALM2

Functional classification:
- KEGG Orthology (KO) > Brite Hierarchies > Protein families: signaling and cellular processes > Domain-containing proteins not elsewhere classified
- Domain-containing proteins not elsewhere classified > Fibronectin (FN) domain-containing proteins > Fibronectin type III domain-containing proteins

Genes in model organisms:
- Homo sapiens (human): LRFN1
- Mus musculus (house mouse): Lrfn1
- Rattus norvegicus (rat): Lrfn1
- Danio rerio (zebrafish): lrfn1

References:
- Wang CY et al. A novel family of adhesion-like molecules that interacts with the NMDA receptor. J Neurosci 26:2174-83 (2006) PMID:16495444
